Candidate Homo sapiens genes, from OCR of the figure and alias matching: LIF, PARP1, STAT3, PARG, SOX2, NANOG
Candidate Mus musculus genes, from OCR of the figure and alias matching: Lif, Parp1, Stat3, Parg, Kif4, Sox2, Nanog, Fgf4

Caption: Model for Parp1 mediation of Sox2 activity in ESC pluripotency. In ESCs, Sox2 is preferentially activated by Klf4 in response to LIF/Jak/Stat3 signaling. On the other hand, Sox2 is negatively regulated by Parp1 auto-PARylation in response to the FGF/ERK pathway. These opposing signals maintain Sox2 at levels that optimally maintain ESC pluripotency.
Paper: SRY (sex determining region Y)-box2 (Sox2)/poly ADP-ribose polymerase 1 (Parp1) complexes regulate pluripotency. Yi-Shin Lai, et al. Proc Natl Acad Sci U S A. 2012 Mar 6;109(10):3772-3777. PMC3309723, F5
Pathway figure: Parp1 mediation of Sox2 activity in ESC pluripotency
